9 reactions in ModelSEED biochemistry, ordered through shared intermediates.

1. O2 + Linoleate => 13(S)-HPODE
  Linoleate:oxygen 13-oxidoreductase, rxn02590; EC 1.13.11.12, 1.13.11.33
2. 13(S)-HPODE => 12-Oxo-9(Z)-dodecenoic acid + hexanal
  HYDROHEX-RXN.c, rxn19911
3. 12-Oxo-9(Z)-dodecenoic acid <=> Traumatin
  R07872, rxn07662; EC 5.3.3.-; dG'0 -0.0 +/- 0.0 kcal/mol (eQuilibrator)
4. O2 + Linolenate => 13(S)-HPOT
  R07869, rxn07659; EC 1.13.11.12
5. 13(S)-HPOT => 3-Hexenal + 12-Oxo-9(Z)-dodecenoic acid
  R07870, rxn07660; EC 4.2.1.M17, 4.2.1.M19
6. 3-Hexenal <=> Leaf aldehyde
  RXN-1346.c, rxn23668; dG'0 -0.3 +/- 0.4 kcal/mol (eQuilibrator)
7. NADPH + H+ + Leaf aldehyde <=> NADP + trans-2-hexenol
  RXN-12299.c, rxn19094; EC 1.1.1.-; dG'0 -6.9 +/- 0.3 kcal/mol (eQuilibrator)
8. Acetyl-CoA + 3-Hexenol <=> CoA + (Z)-3-Hexen-1-ol acetate
  acetyl-CoA:(3Z)-hex-3-en-1-ol acetyltransferase, rxn16473; EC 2.3.1.195; dG'0 0.4 +/- 0.6 kcal/mol (eQuilibrator)
9. NAD + 3-Hexenol <=> NADH + H+ + 3-Hexenal
  RXN-1347.c, rxn19090; dG'0 4.3 +/- 0.0 kcal/mol (openTECR)

The MetaCyc pathway above is traumatin and (Z)-3-hexen-1-yl acetate biosynthesis.
Classes: Fatty Acid Derivative Biosynthesis; Secondary Metabolite Biosynthesis
Contained in: superpathway of lipoxygenase